# ST-1505
Type: synthetic organic

Targets:
H3 receptor [HRH3] (antagonist; pKi 8.2; human; PMID 33460688)
S1P1 receptor [S1PR1] (agonist; human; PMID 33460688)